MNXR156478: Lipopolysaccharide with a very long O-antigenconsisting of 15 repeat unitsgroup O:18 export

Reaction: Extracellular lipopolysaccharide group O:18 with a very long O antigen polysaccharide [side 1] = Extracellular lipopolysaccharide group O:18 with a very long O antigen polysaccharide [side 2]
Mass and charge balanced. Transport between compartments.

The same reaction in each source database:
- BiGG EX_LPS18_VL_e (Lipopolysaccharide with a very long O-antigenconsisting of 15 repeat unitsgroup O:18 export): Extracellular lipopolysaccharide group O:18 with a very long O antigen polysaccharide [model boundary] = Extracellular lipopolysaccharide group O:18 with a very long O antigen polysaccharide [extracellular]
- BiGG LPS18TVL (Lipopolysaccharide with very long O-antigen consisting of 100 repeat units group O:18 lpt translocase via ATP binding cassette): Extracellular lipopolysaccharide group O:18 with a very long O antigen polysaccharide [extracellular] = Extracellular lipopolysaccharide group O:18 with a very long O antigen polysaccharide [periplasm]
